Pathway figure: Model for PepT1 interaction with bacterial peptides
Paper: The role and pathophysiological relevance of membrane transporter PepT1 in intestinal inflammation and inflammatory bowel disease. Sarah A. Ingersoll, et al. Am J Physiol Gastrointest Liver Physiol. 2012 Mar 1;302(5):G484-G492. PMC3311434, F1
Automatic matches of the figure's words to Homo sapiens gene names (unchecked): NFKB1, CSRP3, CXCL8, CCL2

Caption: Model for PepT1 interaction with bacterial peptides. PepT1 becomes upregulated in cases of chronic inflammation, such as inflammatory bowel disease (IBD). Because of upregulation of PepT1 in the colon, bacterial di/tripeptides in the lumen are transported by PepT1 into intestinal epithelial cells. Known bacterial ligands of PepT1 include N-formylmethionyl-leucyl-phenylalanine (fMLP), muramyl dipeptide (MDP), and L-Ala-γ-D-Glu-meso-diaminopimelic acid (Tri-DAP). Upon intracellular accumulation of bacterial di/tripeptides, the NF-κB pathway is activated and downstream proinflammatory cytokine and chemokine production increases. Disruption of barrier function is associated with IBD; therefore transport of fMLP, MDP, and Tri-DAP most likely occurs via the paracellular pathway, as well as through PepT1-mediated transport. Once in the lamina propria, fMLP and other bacterial di/tripeptides may be taken up by macrophages. Upon PepT1-mediated transport of fMLP, macrophages upregulate major histocompatibility class I molecules. The increased production of cytokines/chemokines most likely contributes to increased cellular infiltration into areas of inflammation. MCP, monocyte chemoattractant protein.
